Tyrosine-protein kinase JAK1 (gene JAK1, UniProt P23458, HMDBP01309, locus 1p32.3-p31.3); also called JAK-1, Janus kinase 1

Organism: Homo sapiens
Type: enzyme
EC: 2.7.10.2
Location: Endomembrane system; Peripheral membrane protein
General function: Involved in protein kinase activity
Specific function: Tyrosine kinase of the non-receptor type, involved in the IFN-alpha/beta/gamma signal pathway. Kinase partner for the interleukin (IL)-2 receptor
Domains: Pkinase_Tyr (PF07714)

Associated metabolites
Adenosine triphosphate; ADP

Gene Ontology
Component: membrane; non-membrane-bounded organelle; intracellular non-membrane-bounded organelle; organelle; cell part; cytoskeleton
Function: catalytic activity; non-membrane spanning protein tyrosine kinase activity; protein tyrosine kinase activity; protein kinase activity; purine nucleoside binding; binding; transferase activity; transferase activity, transferring phosphorus-containing groups; kinase activity; nucleoside binding; adenyl nucleotide binding; adenyl ribonucleotide binding; atp binding; protein binding
Process: signal transmission via phosphorylation event; intracellular protein kinase cascade; metabolic process; phosphorus metabolic process; cellular metabolic process; signaling process; signal transmission; phosphorylation; phosphate metabolic process; protein amino acid phosphorylation

References
PMID 15489334, PMID 16710414, PMID 19369195, PMID 18083107, PMID 17344846, PMID 8247543, PMID 1848670, PMID 7896447, PMID 12200137, PMID 15194700, PMID 15277531